Kinetic measurements of one enzymatic reaction
Homo sapiens: enzyme, RHEB (Q15382), MTOR (P42345), RPTOR (Q8N122), FKBP8 (Q14318), MTOR (P42345), RPTOR (Q8N122), FKBP8 (Q14318), RHEB (Q15382). Source: Quantification of the effect of amino acids on an integrated mTOR and insulin signaling pathway (PMID 19756306).
  forward direction
  forward direction; S_half(Amino acid) 2e-10 M, Hill coefficient(Amino acid) 0.8, rate const. 1.667e+07 M^-1 s^-1

Reaction: mTOR_Raptor_FKBP38 + RhebGTP <-> mTOR_Raptor_FKBP38_RhebGTP (SABIO-RK)